Reaction: H2O + Phenacetin <-> Acetate + p-Phenetidine (SABIO-RK)
MetaNetX Reaction: MNXR132054

Homo sapiens: Carboxylic ester hydrolases (EC 3.1.1).
  - Phenacetin + H2O => Acetate + p-Phenetidine; rate law Michaelis-Menten; recombinant; pH 7.4, 37 °C; Km(Phenacetin) 0.00156 ± 1e-05 M, concentration(Phenacetin) 5e-05 to 0.004 M, Vmax 3.1e-12 ± 1.333e-13 mol/s
Homo sapiens: Carboxylic ester hydrolases (EC 3.1.1), AADACL2 (Q6P093). Source: A novel polymorphic allele of human arylacetamide deacetylase leads to decreased enzyme activity (PMID 22415931).
  - H2O + Phenacetin => Acetate + p-Phenetidine; rate law Michaelis-Menten; recombinant; pH 7.4, 37 °C; Vmax 1.535e-11 ± 6.033e-13 mol/s, concentration(Phenacetin) 5e-05 to 0.004 M, Km(Phenacetin) 0.00152 ± 9e-05 M
Homo sapiens: triacylglycerol lipase (EC 3.1.1.3), AADAC (P22760). Source: Species Differences in Tissue Distribution and Enzyme Activities of Arylacetamide Deacetylase in Human, Rat, and Mouse (PMID 22207054).
  - Phenacetin + H2O => p-Phenetidine + Acetate; rate law Michaelis-Menten; recombinant; pH 7.4, 37 °C; concentration(unknown compound) 0.4 mg/ml, concentration(Phenacetin) 5e-05 to 0.004 M, Km(Phenacetin) 0.0018 ± 0.0001 M
  - Phenacetin + H2O => p-Phenetidine + Acetate; tissue liver; rate law Michaelis-Menten; pH 7.4, 37 °C; Vmax/Km(Phenacetin) 1.833e-05 ± 0 l g^-1 s^-1, Km(Phenacetin) 0.0033 ± 0.0002 M, concentration(unknown compound) 0.4 mg/ml, Vmax 6e-08 ± 3.333e-09 mol s^-1 g^-1, concentration(Phenacetin) 5e-05 to 0.004 M
  - H2O + Phenacetin => p-Phenetidine + Acetate; tissue jejunum; rate law Michaelis-Menten; pH 7.4, 37 °C; Vmax/Km(Phenacetin) 6.667e-05 ± 1.667e-06 l g^-1 s^-1, concentration(Phenacetin) 5e-05 to 0.004 M, Vmax 1.667e-07 ± 0 mol s^-1 g^-1, Km(Phenacetin) 0.0025 ± 0.0001 M, concentration(unknown compound) 0.4 mg/ml
  - Phenacetin + H2O => p-Phenetidine + Acetate; tissue kidney; rate law Michaelis-Menten; pH 7.4, 37 °C; Vmax/Km(Phenacetin) 3.333e-06 ± 1.667e-06 l g^-1 s^-1, Km(Phenacetin) 0.0023 ± 0.0002 M, Vmax 6.667e-09 ± 0 mol s^-1 g^-1, concentration(unknown compound) 0.4 mg/ml, concentration(Phenacetin) 5e-05 to 0.004 M
  - Phenacetin + H2O => Acetate + p-Phenetidine; tissue lung; rate law Michaelis-Menten; pH 7.4, 37 °C; Km(Phenacetin) 0.0074 ± 0.0004 M, concentration(Phenacetin) 5e-05 to 0.004 M, concentration(unknown compound) 0.4 mg/ml, Vmax 1.333e-08 ± 0 mol s^-1 g^-1, Vmax/Km(Phenacetin) 6.667e-06 ± 0 l g^-1 s^-1
Homo sapiens: triacylglycerol lipase (EC 3.1.1.3), AADAC (P22760). Source: A novel polymorphic allele of human arylacetamide deacetylase leads to decreased enzyme activity (PMID 22415931).
  - Phenacetin + H2O => Acetate + p-Phenetidine; rate law Michaelis-Menten; recombinant; pH 7.4, 37 °C; Km(Phenacetin) 0.00142 ± 3e-05 M, Vmax 2.367e-11 ± 1.467e-13 mol/s, concentration(Phenacetin) 5e-05 to 0.004 M
Homo sapiens: triacylglycerol lipase (EC 3.1.1.3), AADAC (P22760). Source: N-Glycosylation during translation is essential for human arylacetamide deacetylase enzyme activity (PMID 24125761).
  - H2O + Phenacetin => Acetate + p-Phenetidine; tissue liver; rate law Michaelis-Menten; pH 7.4, 37 °C; concentration(Phenacetin) 5e-05 to 0.004 M, concentration(unknown compound) 0.4 mg/ml, Km(Phenacetin) 0.00305 ± 0.00028 M
  - H2O + Phenacetin => p-Phenetidine + Acetate; tissue liver
  - Phenacetin + H2O => Acetate + p-Phenetidine; tissue liver
Mus musculus: triacylglycerol lipase (EC 3.1.1.3), Aadac (Q99PG0). Source: Species Differences in Tissue Distribution and Enzyme Activities of Arylacetamide Deacetylase in Human, Rat, and Mouse (PMID 22207054).
  - Phenacetin + H2O => Acetate + p-Phenetidine; rate law Michaelis-Menten; recombinant; pH 7.4, 37 °C; concentration(unknown compound) 0.2 mg/ml, Km(Phenacetin) 0.0016 ± 0.0001 M, concentration(Phenacetin) 5e-05 to 0.004 M
  - H2O + Phenacetin => p-Phenetidine + Acetate; tissue liver; rate law Michaelis-Menten; pH 7.4, 37 °C; concentration(Phenacetin) 5e-05 to 0.004 M, Vmax/Km(Phenacetin) 2.167e-05 ± 1.667e-06 l g^-1 s^-1, concentration(unknown compound) 0.2 mg/ml, Vmax 2.85e-07 ± 6.667e-09 mol s^-1 g^-1, Km(Phenacetin) 0.0092 ± 0.0002 M
  - Phenacetin + H2O => p-Phenetidine + Acetate; tissue jejunum; rate law Michaelis-Menten; pH 7.4, 37 °C; concentration(Phenacetin) 5e-05 to 0.004 M, Vmax 2.333e-08 ± 5e-09 mol s^-1 g^-1, Km(Phenacetin) 0.0112 ± 0.0021 M, concentration(unknown compound) 0.2 mg/ml, Vmax/Km(Phenacetin) 1.667e-06 ± 0 l g^-1 s^-1
  - Phenacetin + H2O => Acetate + p-Phenetidine; tissue kidney; rate law Michaelis-Menten; pH 7.4, 37 °C; concentration(unknown compound) 0.2 mg/ml, Vmax 4.833e-08 ± 3.333e-09 mol s^-1 g^-1, Vmax/Km(Phenacetin) 6.667e-06 ± 1.667e-06 l g^-1 s^-1, concentration(Phenacetin) 5e-05 to 0.004 M, Km(Phenacetin) 0.0071 ± 0.0001 M
  - H2O + Phenacetin => Acetate + p-Phenetidine; tissue lung; rate law Michaelis-Menten; pH 7.4, 37 °C; Vmax 1.667e-09 ± 0 mol s^-1 g^-1, concentration(unknown compound) 0.2 mg/ml, Vmax/Km(Phenacetin) 0 ± 0 l g^-1 s^-1, concentration(Phenacetin) 5e-05 to 0.004 M, Km(Phenacetin) 0.0029 ± 0.0004 M
Rattus norvegicus: triacylglycerol lipase (EC 3.1.1.3), Aadac (Q9QZH8). Source: Species Differences in Tissue Distribution and Enzyme Activities of Arylacetamide Deacetylase in Human, Rat, and Mouse (PMID 22207054).
  - H2O + Phenacetin => p-Phenetidine + Acetate; rate law Michaelis-Menten; recombinant; pH 7.4, 37 °C; concentration(unknown compound) 0.2 mg/ml, Km(Phenacetin) 0.0058 ± 0.0001 M, concentration(Phenacetin) 5e-05 to 0.004 M
  - H2O + Phenacetin => p-Phenetidine + Acetate; tissue liver; rate law Michaelis-Menten; pH 7.4, 37 °C; concentration(unknown compound) 0.2 mg/ml, Vmax 9.833e-08 ± 6.667e-09 mol s^-1 g^-1, Vmax/Km(Phenacetin) 3.333e-06 ± 0 l g^-1 s^-1, concentration(Phenacetin) 5e-05 to 0.004 M, Km(Phenacetin) 0.0298 ± 0.0021 M
  - H2O + Phenacetin => Acetate + p-Phenetidine; tissue jejunum; rate law Michaelis-Menten; pH 7.4, 37 °C; Vmax/Km(Phenacetin) 1.667e-06 ± 0 l g^-1 s^-1, concentration(unknown compound) 0.2 mg/ml, Km(Phenacetin) 0.0046 ± 0.0002 M, concentration(Phenacetin) 5e-05 to 0.004 M, Vmax 5e-09 ± 0 mol s^-1 g^-1
  - H2O + Phenacetin => p-Phenetidine + Acetate; tissue kidney; rate law Michaelis-Menten; pH 7.4, 37 °C; Vmax/Km(Phenacetin) 1.667e-06 ± 0 l g^-1 s^-1, concentration(Phenacetin) 5e-05 to 0.004 M, Km(Phenacetin) 0.0093 ± 0.0004 M, Vmax 1e-08 ± 0 mol s^-1 g^-1
  - H2O + Phenacetin => Acetate + p-Phenetidine; tissue lung; rate law Michaelis-Menten; pH 7.4, 37 °C; Km(Phenacetin) 0.0053 ± 0.0014 M, concentration(unknown compound) 0.2 mg/ml, Vmax/Km(Phenacetin) 1.667e-06 ± 0 l g^-1 s^-1, concentration(Phenacetin) 5e-05 to 0.004 M, Vmax 1.667e-09 ± 0 mol s^-1 g^-1